Candidate Homo sapiens genes, from OCR of the figure and alias matching: CTRL, LDHB, ALDOC, GAPDH, PGAM1, NDUFB6, SDHA, ALDOA, LDHA, DAP

Caption: Metabolic variations in the course of NB4 differentiation along the myeloid lineage after treatment with ATRA. (A) WikiPathways analysis of the glycolytic pathway enriched in ATRA-regulated genes (FC|1.5|; FDR < 5%). The Transcriptome Analysis Console (TAC) 4.0.2 (Affymetrix, Inc.) allowed to observe that the “metabolic reprogramming pathway” was significantly enriched (p < 0.001; Fisher’s exact test) in ATRA-regulated genes (nine upregulated genes, and one downregulated gene). Red and green boxes represent up and downregulated genes, respectively. (B) WikiPathways analysis of OXPHOS system enriched in ATRA-regulated genes (FC|1.5|; FDR < 5%). The “metabolic reprogramming pathway” was found significantly enriched (p < 0.001; Fisher’s exact test) in ATRA regulated genes (10 upregulated gene, and 7 downregulated genes). Red and green boxes represent up and downregulated genes, respectively. (C) Validation of some differentially expressed glycolytic and OXPHOS enzymes in NB4 cells treated with 1 μM ATRA for 120 h in comparison with untreated NB4 cells. Representative immunoblot analysis of Aldolase C, LDHB, NDUFB6, PGAM1/4, and SDHA proteins. GAPDH and β-Actin were used as loading controls. (D) Quantification of immunoblot experiments. Data are reported as mean ± SD of at least three independent experiments (Student’s t-test, ** p < 0.01; *** p < 0.001, with respect to relative controls; a.d.u., arbitrary densitometric unit).
Paper: Transcriptional and Metabolic Dissection of ATRA-Induced Granulocytic Differentiation in NB4 Acute Promyelocytic Leukemia Cells. Jacopo Albanesi, et al. Cells. 2020 Nov;9(11):2423. PMC7716236, F3
Pathway figure: Metabolic variations in the course of NB4 differentiation along the myeloid lineage after treatment with ATRA
